Petroleum
Fundulus grandis, Comparative Toxicogenomics Database, MeSH D010578

Petroleum affects the expression of mRNA:
- ABCF1, ACACA, ACADVL, ACTA1, ACTA2, ACVR1, AHR, AK1, ALDH6A1, ALDH9A1, ALDOB, ANXA11, AP1M1, API5, APOC1, AQP1, ARNT2, ASPA, ATG4C, ATP1A1, ATP2A1, ATP5ME, ATP5PD, ATP5PO, B4GALT3, BCKDHA, BCKDHB, C4B, CAPN1, CAVIN4, CCDC103, CCL24, CCT8, CDC37, CDH26, CDK13, CFAP47, CFB, CFP, CKM, CLDND, CNPY1, COL1A1, COPA, COX17, COX6B1, COX7C, COX8A, CRYGN1, CSTB, CSTF2, CTSV, CTSZ, CYP2C70, CYP2D9, CYP2J2, DAPL1, DDIT4, DDX3X, DDX59, DES, DLD, DLST, ECE1, EEF1D, EEF2, EEPD1, EIF3C, EIF3I, EIF4EBP3L, ENDOU, F2, FABP3, FABP7, FASN, FBLN1, FGFR1, FKBP3, FKTN, FMO5, FZD5, G6PC1, GBF1, GCDH, GET4, GNA11, GNB1, GRB2, GRK3, GSK3A, GSN, GZMB, HMOX1, HSD17B10, HSPA9, HSPE1, IDH2, IFRD1, ITGA8, ITIH3, JUNB, KCTD12, KRT18, LDHB, LIPC, LOX, LRRC2, LTA4H, LYG2, MAPK12A, MCAM, MCL1, MECR, MED14, MGST3, MIP, MMP13, MRPS18C, MYH10, MYL6, MYLK, NACA, NAPEPLD, NCL, ND2, NDUFA12, NDUFA3, NDUFB10, NDUFB5, NDUFC2, NDUFS4, NDUFS5, NDUFS6, NDUFV2, NIF3L1, NKAP, NOB1, NPM1, OAZ1B, PABPC1, PABPC4, PAFAH2, PCK2, PGK1, PKM, PLEKHF2, PLOD3, PNP, POLR2L, PON3 (PMID 25208076)
- PPFIBP1, PRELID1, PROS1, PSMD13, PTEN, RAB3GAP1, RAP1GDS1, RBM4.1, RBP1, RBPMS2, RORA, RPL10L, RPL19, RPL3, RPS15, RPS27, RRM1, RUVBL1, RWDD4A, SARAF, SASS6, SBK1, SEC61A1, SELE, SLC12A1, SLC1A3, SLC25A25, SLC25A3, SLC2A9, SMC1A, SNRPE, SRPRA, SST, STEAP4, SUMO2, SURF2, SURF4, TCN2, TGFB3, TIMM23, TMEM42, TNNC1, TNNC2, TNNI3K, TOB1, TRIM16, TSC22D3, TUBA3E, TVP23B, TXLNB, TXNRD3, UQCRB, VCL, VWF, WDR1, XBP1, ZFP146, ZFP36L1 (PMID 25208076)

Petroleum results in increased expression of mRNA:
- ABCC2, ADCY1, ALAS1, ATG4D, CAMK1, CEP170B, CLDN2, CYB5A, CYP1A1, CYP1B1, DIO1, DKK3, DRD3, EPHB2, ESRRG, FARSB, FOXC1, GINM1, GPR146, HIF1A, INHA, IPO7, ITSN1, MRPL48, NADK, NBR1, OLFML2A, PCBD1, PFKM, PGAM2, RXFP2, SCN2B, SLC35D1, SPOCK3, SSR3, SYNCRIP, TMEM128, TMOD4, UGT1A7, UGT2A1, UGT2B17 (PMID 25208076)

Petroleum results in decreased expression of mRNA:
- ARIH1, ATP1B1, ATP5F1A, CCDC69, CLINT1, CTDSP1, CTNNAL1, CTNNB1, DNAJC21, KLF15, NDUFS1, NLRP12, NR1D1, PPM1A, PRKX, PTP4A2, RHOA, SRPK1 (PMID 25208076)

Effects on cell and tissue processes:
- Petroleum results in increased cellular response to toxic substance, in Gills (PMID 25208076)
- Petroleum results in increased cellular response to toxic substance, in Liver (PMID 25208076)
- Petroleum results in increased positive regulation of DNA damage response, signal transduction by p53 class mediator, in Liver (PMID 25208076)
- Petroleum results in increased positive regulation of response to DNA damage stimulus, in Gills (PMID 25208076)
- Petroleum results in decreased positive regulation of RNA metabolic process, in Gills (PMID 25208076)
- Petroleum results in increased xenobiotic metabolic process, in Gills (PMID 25208076)
- Petroleum results in increased xenobiotic metabolic process, in Liver (PMID 25208076)
